Signaling pathways and targeted therapies in lung squamous cell carcinoma: mechanisms and clinical trials
Signaling pathways and targeted therapies in lung squamous cell carcinoma: mechanisms and clinical trials. Zhenyi Niu, et al. Signal Transduct Target Ther. 2022;7:353. PMC9535022, F6

Impact of oncogenic signaling on tumor immune response. a Loss of PTEN protein function and improper PI3K activation inhibit efficient LC3 lipidation, which further promote resistance to T-cell-mediated killing by inhibiting autophagy. PTEN loss could also induce expression of immunosuppressive cytokines, including CCL12 and VEGF. b CDK4/6 inhibition enhances T-cell activation through the derepression of NFAT family proteins and their target genes, which encodes critical regulators of T-cell function. CDK4/6 inhibition could also induce Rb-mediated G1-arrest and promote the phenotypic and functional acquisition of immunologic T-cell memory. Besides, the PD-L1 protein stability is regulated by the CDK4-SPOP-FZR1 signaling pathway. Physiologically, PD-L1 protein stability is negatively regulated through phosphorylating its upstream physiological E3 ligase SPOP. This phosphorylation promotes SPOP binding to 14-3-3γ, which subsequently disrupts FZR1-mediated destruction of SPOP. The inhibition of CDK4/6 inhibits the phosphorylation of SPOP, thus promoting its degradation by FZR1, thus increasing PD-L1 protein levels. c Tumor-derived VEGF limits NF-κB activation in immature DCs, which in turn leads to defective functional maturation of DCs and insufficient induction of tumor immunity. VEGF could also impact the endothelial cells expression of immunological molecules. It decreases the expression of VCAM-1, which is important for the antitumor T cells adhesion and infiltration into tumors. Besides, VEGF also increases the expression of FAS ligand on endothelial cells, triggering apoptosis of T cells. VEGF also promotes the expansion of immune suppressive MDSCs, which further promotes the recruitment of Tregs. d EZH2 inhibition increases the production of CXCL9 and CXCL10, which are attractant cytokines promoting trafficking of T cells to tumor. Besides, EZH2 inhibition could selectively target intratumeral Tregs and reduce its immunosuppressive capacity. e In tumor cells, the ablation of LSD1 in cancer cells increases repetitive element expression, including ERVs, and decreases expression of RISC components. This leads to dsRNA stress and activation of type 1 interferon, which stimulates antitumor T-cell infiltration. In addition, inhibiting LSD1 in CD8+ T cells unleashes the transcription program mediated by TCF1, which is critical for the maintenance of the progenitor subset of intratumoral CD8+ T cells for persistent tumor control. dsRNA double-stranded RNA, ERVs endogenous retroviral elements, MDSCs myeloid-derived suppressor cells, RISC RNA-induced silencing complex, TCF1 T-cell factor 1, VCAM-1 vascular cell adhesion molecule-1

Text mining of the figure suggests these Homo sapiens genes: PTEN, SPOP, FZR1, EZH2, CXCL9, CXCL10, IL2, IL3, CDK4
Text mining of the figure suggests these Mus musculus genes: Fasl, Ccl12, Pten, Spop, Fzr1, Ezh2, Cxcl9, Cxcl10, Il2, Il3, Cdk4
